MNXR116586: 3,4-dihydroxyphenylglycol dehydrogenase

Reaction: NADH + H(+) + 3-methoxy-4-hydroxyphenylglycolaldehyde = 3-methoxy-4-hydroxyphenylglycol + NAD(+)
Mass and charge balanced.
EC numbers: 1.1.1.1 (alcohol dehydrogenase)

The same reaction in each source database:
- MetaCyc RXN-10915 (3,4-dihydroxyphenylglycol dehydrogenase): 3-methoxy-4-hydroxyphenylglycol + NAD+ <=> 3-methoxy-4-hydroxyphenylglycolaldehyde + NADH + H+
- ModelSEED rxn21217 (3,4-dihydroxyphenylglycol dehydrogenase; RXN-10915.c): NAD + 3-Methoxy-4-hydroxyphenylethyleneglycol = NADH + H+ + 3-Methoxy-4-hydroxyphenylglycolaldehyde
- ModelSEED rxn38319 (3,4-dihydroxyphenylglycol dehydrogenase; RXN-10915.d): NAD + 3-Methoxy-4-hydroxyphenylethyleneglycol = NADH + H+ + 3-Methoxy-4-hydroxyphenylglycolaldehyde
- ModelSEED rxn38320 (3,4-dihydroxyphenylglycol dehydrogenase; RXN-10915.e): NAD + 3-Methoxy-4-hydroxyphenylethyleneglycol = NADH + H+ + 3-Methoxy-4-hydroxyphenylglycolaldehyde
- ModelSEED rxn38321 (3,4-dihydroxyphenylglycol dehydrogenase; RXN-10915.m): NAD + 3-Methoxy-4-hydroxyphenylethyleneglycol = NADH + H+ + 3-Methoxy-4-hydroxyphenylglycolaldehyde
- ModelSEED rxn38322 (3,4-dihydroxyphenylglycol dehydrogenase; RXN-10915.n): NAD + 3-Methoxy-4-hydroxyphenylethyleneglycol = NADH + H+ + 3-Methoxy-4-hydroxyphenylglycolaldehyde
